A KEGG ortholog group

This ortholog is small nucleolar RNA SNORA53.
KEGG ortholog K14929
Symbol: SNORA53, ACA53

Genes in model organisms
- Homo sapiens (human): SNORA53
- Mus musculus (house mouse): Gm24119
- Drosophila melanogaster (fruit fly): Dmel_CR43585
- Rattus norvegicus (rat): Snora53
